Data on one enzyme class from the literature (BRENDA) (part 6 of 6)
Reaction: ATP + dTMP = ADP + dTDP

Chen, M.D.; Fucci, I.J.; Sinha, K.; Rule, G.S. dGMP binding to thymidylate kinase from Plasmodium falciparum shows half-site binding and induces protein dynamics at the dimer interface (2020), Biochemistry, 59, 694-703 .
Organisms: Plasmodium falciparum
Substrates and products: ATP + dGMP -> ADP + dGDP; ATP + TMP -> ADP + TDP
KM: 0.0242 mM for TMP (mutant enzyme S108T, pH 7.4, temperature not specified in the publication); 0.0255 mM for TMP (wild-type enzyme, pH 7.4, temperature not specified in the publication); 0.0258 mM for TMP (mutant enzyme S108A, pH 7.4, temperature not specified in the publication); 0.0362 mM for dGMP (wild-type enzyme, pH 7.4, temperature not specified in the publication); 0.0476 mM for dGMP (mutant enzyme S108A, pH 7.4, temperature not specified in the publication); 0.0659 mM for TMP (mutant enzyme Y153F, pH 7.4, temperature not specified in the publication); 0.0784 mM for dGMP (mutant enzyme S108T, pH 7.4, temperature not specified in the publication); 0.0969 mM for dGMP (mutant enzyme Y153F, pH 7.4, temperature not specified in the publication); 0.1008 mM for ATP (wild-type enzyme, pH 7.4, temperature not specified in the publication)
kcat: 1 s-1 for dGMP (mutant enzyme Y153F, pH 7.4, temperature not specified in the publication); 1.2 s-1 for TMP (mutant enzyme Y153F, pH 7.4, temperature not specified in the publication); 1.3 s-1 for dGMP (mutant enzyme S108A, pH 7.4, temperature not specified in the publication); 1.3 s-1 for dGMP (mutant enzyme S108T, pH 7.4, temperature not specified in the publication); 2.4 s-1 for dGMP (wild-type enzyme, pH 7.4, temperature not specified in the publication); 3.1 s-1 for TMP (wild-type enzyme, pH 7.4, temperature not specified in the publication); 3.2 s-1 for TMP (mutant enzyme S108T, pH 7.4, temperature not specified in the publication); 3.3 s-1 for TMP (mutant enzyme S108A, pH 7.4, temperature not specified in the publication); 3.3 s-1 for ATP (wild-type enzyme, pH 7.4, temperature not specified in the publication)
Function: physiological function (essential enzyme for the growth of the organism because of its critical role in the de novo synthesis of deoxythymidine 5'-diphosphate (TDP), a precursor for TTP that is required for DNA replication and repair)
Variants: S108A (mutant enzyme exhibits significantly higher Km and lower kcat for dGMP, but does not affect the overall enzyme kinetics toward TMP); S108T (mutation shows minimal effect on overall kinetics toward TMP but results in significantly higher Km and lower kcat toward dGMP); Y153F (mutant affects TMP binding. The OH of Y153F forms a direct hydrogen bond to N2 of guanine or via a bridging water molecule to O2 of thymidine)
Subunits: dimer
Cloning: expression in Escherichia coli

Biswas, A.; Jasti, S.; Jeyakanthan, J.; Sekar, K. Role of sequence evolution and conformational dynamics in the substrate specificity and oligomerization mode of thymidylate kinases (2017), J. Biomol. Struct. Dyn., 35, 2136-2154 .
Organisms: Sulfurisphaera tokodaii, Sulfurisphaera tokodaii DSM 16993
Function: drug target (thymidylate kinase is a key enzyme for the synthesis of DNA, making it an important target for the development of anticancer, antibacterial and antiparasitic drugs) [Sulfurisphaera tokodaii]; evolution (study on influence of sequence evolution and conformational dynamics on its quaternary structure and function. Based on extensive sequence and structure analyses, the study detects several non-conserved residues which are linked by co-evolution and are implicated in the observed variations in flexibility, oligomeric assembly and substrate specificity among the homologs. These lead to differences in the pattern of interactions at the active site in thymidylate kinases of different specificity) [Sulfurisphaera tokodaii]; physiological function (key enzyme for the synthesis of DNA) [Sulfurisphaera tokodaii]
Subunits: homodimer [Sulfurisphaera tokodaii]

Song, L.; Merceron, R.; Gracia, B.; Quintana, A.L.; Risseeuw, M.D.P.; Hulpia, F.; Cos, P.; Ainsa, J.A.; Munier-Lehmann, H.; Savvides, S.N.; Van Calenbergh, S. Structure guided lead generation toward nonchiral M. tuberculosis thymidylate kinase inhibitors (2018), J. Med. Chem., 61, 2753-2775 .
Organisms: Mycobacterium tuberculosis, Mycobacterium tuberculosis H37Rv
Substrates and products: ATP + dTMP -> ADP + dTDP [Mycobacterium tuberculosis, Mycobacterium tuberculosis H37Rv]
Inhibitors (-): 1-(1-benzylpiperidin-4-yl)-5-methylpyrimidine-2,4(1H,3H)-dione [Mycobacterium tuberculosis]; 1-(1-[[4-(3-chlorophenoxy)quinolin-2-yl]methyl]piperidin-4-yl)-5-methylpyrimidine-2,4(1H,3H)-dione [Mycobacterium tuberculosis]; 1-(1-[[4-(dimethylamino)phenyl]methyl]piperidin-4-yl)-5-methylpyrimidine-2,4(1H,3H)-dione [Mycobacterium tuberculosis]; 1-[1-(cyclohexylmethyl)piperidin-4-yl]-5-methylpyrimidine-2,4(1H,3H)-dione [Mycobacterium tuberculosis]; 1-[1-[(1-benzofuran-2-yl)methyl]piperidin-4-yl]-5-methylpyrimidine-2,4(1H,3H)-dione [Mycobacterium tuberculosis]; 1-[1-[(3,4-dichlorophenyl)methyl]piperidin-4-yl]-5-methylpyrimidine-2,4(1H,3H)-dione [Mycobacterium tuberculosis]; 1-[1-[(4-chlorophenyl)methyl]piperidin-4-yl]-5-methylpyrimidine-2,4(1H,3H)-dione [Mycobacterium tuberculosis]; 1-[1-[(4-methoxyphenyl)methyl]piperidin-4-yl]-5-methylpyrimidine-2,4(1H,3H)-dione [Mycobacterium tuberculosis]; 1-[1-[(7-chloro-4-phenoxyquinolin-2-yl)methyl]piperidin-4-yl]-5-methylpyrimidine-2,4(1H,3H)-dione [Mycobacterium tuberculosis]; 1-[1-[(furan-2-yl)methyl]piperidin-4-yl]-5-methylpyrimidine-2,4(1H,3H)-dione [Mycobacterium tuberculosis]; 1-[1-[(furan-3-yl)methyl]piperidin-4-yl]-5-methylpyrimidine-2,4(1H,3H)-dione [Mycobacterium tuberculosis]; 1-[1-[(isoquinolin-1-yl)methyl]piperidin-4-yl]-5-methylpyrimidine-2,4(1H,3H)-dione [Mycobacterium tuberculosis]; 1-[1-[(isoquinolin-3-yl)methyl]piperidin-4-yl]-5-methylpyrimidine-2,4(1H,3H)-dione [Mycobacterium tuberculosis]; 1-[1-[(isoquinolin-4-yl)methyl]piperidin-4-yl]-5-methylpyrimidine-2,4(1H,3H)-dione [Mycobacterium tuberculosis]; 4-[[4-(5-methyl-2,4-dioxo-3,4-dihydropyrimidin-1(2H)-yl)piperidin-1-yl]methyl]benzoic acid [Mycobacterium tuberculosis]; 4-[[4-(5-methyl-2,4-dioxo-3,4-dihydropyrimidin-1(2H)-yl)piperidin-1-yl]methyl]benzonitrile [Mycobacterium tuberculosis]; 5-methyl-1-(1-[[4-(1H-tetrazol-5-yl)phenyl]methyl]piperidin-4-yl)pyrimidine-2,4(1H,3H)-dione [Mycobacterium tuberculosis]; 5-methyl-1-(2-[methyl[(3-phenoxyphenyl)methyl]amino]ethyl)pyrimidine-2,4(1H,3H)-dione [Mycobacterium tuberculosis]; 5-methyl-1-[(3S)-1-[(3-phenoxyphenyl)methyl]piperidin-3-yl]pyrimidine-2,4(1H,3H)-dione [Mycobacterium tuberculosis]; 5-methyl-1-[1-(2-phenylethyl)piperidin-4-yl]pyrimidine-2,4(1H,3H)-dione [Mycobacterium tuberculosis]; 5-methyl-1-[1-(3-phenoxybenzoyl)piperidin-4-yl]pyrimidine-2,4(1H,3H)-dione [Mycobacterium tuberculosis]; 5-methyl-1-[1-(4-phenoxybenzoyl)piperidin-4-yl]pyrimidine-2,4(1H,3H)-dione [Mycobacterium tuberculosis]; 5-methyl-1-[1-[(3-methylphenyl)methyl]piperidin-4-yl]pyrimidine-2,4(1H,3H)-dione [Mycobacterium tuberculosis]; 5-methyl-1-[1-[(3-phenoxyphenyl)methyl]azetidin-3-yl]pyrimidine-2,4(1H,3H)-dione [Mycobacterium tuberculosis]; 5-methyl-1-[1-[(3-phenoxyphenyl)methyl]piperidin-4-yl]pyrimidine-2,4(1H,3H)-dione [Mycobacterium tuberculosis]; 5-methyl-1-[1-[(4-methylphenyl)methyl]piperidin-4-yl]pyrimidine-2,4(1H,3H)-dione [Mycobacterium tuberculosis]; 5-methyl-1-[1-[(4-phenoxyphenyl)methyl]piperidin-4-yl]pyrimidine-2,4(1H,3H)-dione [Mycobacterium tuberculosis]; 5-methyl-1-[1-[(4-phenoxyquinolin-2-yl)methyl]piperidin-4-yl]pyrimidine-2,4(1H,3H)-dione [Mycobacterium tuberculosis]; 5-methyl-1-[1-[(naphthalen-1-yl)methyl]piperidin-4-yl]pyrimidine-2,4(1H,3H)-dione [Mycobacterium tuberculosis]; 5-methyl-1-[1-[(naphthalen-2-yl)methyl]piperidin-4-yl]pyrimidine-2,4(1H,3H)-dione [Mycobacterium tuberculosis]; 5-methyl-1-[1-[(pyridin-2-yl)methyl]piperidin-4-yl]pyrimidine-2,4(1H,3H)-dione [Mycobacterium tuberculosis]; 5-methyl-1-[1-[(pyridin-3-yl)methyl]piperidin-4-yl]pyrimidine-2,4(1H,3H)-dione [Mycobacterium tuberculosis]; 5-methyl-1-[1-[(pyridin-4-yl)methyl]piperidin-4-yl]pyrimidine-2,4(1H,3H)-dione [Mycobacterium tuberculosis]; 5-methyl-1-[1-[(quinolin-2-yl)methyl]piperidin-4-yl]pyrimidine-2,4(1H,3H)-dione [Mycobacterium tuberculosis]; 5-methyl-1-[1-[(quinolin-3-yl)methyl]piperidin-4-yl]pyrimidine-2,4(1H,3H)-dione [Mycobacterium tuberculosis]; 5-methyl-1-[1-[(quinolin-4-yl)methyl]piperidin-4-yl]pyrimidine-2,4(1H,3H)-dione [Mycobacterium tuberculosis]
Inhibitors (-): 5-methyl-1-[1-[2-(3-phenoxyphenyl)ethyl]azetidin-3-yl]pyrimidine-2,4(1H,3H)-dione [Mycobacterium tuberculosis]; 5-methyl-1-[1-[2-(3-phenoxyphenyl)ethyl]piperidin-4-yl]pyrimidine-2,4(1H,3H)-dione [Mycobacterium tuberculosis]; 5-methyl-1-[1-[3-(3-phenoxyphenyl)propyl]azetidin-3-yl]pyrimidine-2,4(1H,3H)-dione [Mycobacterium tuberculosis]; 5-[[4-(5-methyl-2,4-dioxo-3,4-dihydropyrimidin-1(2H)-yl)piperidin-1-yl]methyl]pyridine-2-carboxylic acid [Mycobacterium tuberculosis]
IC50: 0.00095 mM for 1-(1-[[4-(3-chlorophenoxy)quinolin-2-yl]methyl]piperidin-4-yl)-5-methylpyrimidine-2,4(1H,3H)-dione (pH 7.4, temperature not specified in the publication) [Mycobacterium tuberculosis]; 0.00096 mM for 1-(1-[[4-(3-chlorophenoxy)quinolin-2-yl]methyl]piperidin-4-yl)-5-methylpyrimidine-2,4(1H,3H)-dione (pH 7.4, temperature not specified in the publication) [Mycobacterium tuberculosis]; 0.0011 mM for 5-methyl-1-[1-[(4-phenoxyquinolin-2-yl)methyl]piperidin-4-yl]pyrimidine-2,4(1H,3H)-dione (pH 7.4, temperature not specified in the publication) [Mycobacterium tuberculosis]; 0.0018 mM for 1-[1-[(7-chloro-4-phenoxyquinolin-2-yl)methyl]piperidin-4-yl]-5-methylpyrimidine-2,4(1H,3H)-dione (pH 7.4, temperature not specified in the publication) [Mycobacterium tuberculosis]; 0.0061 mM for 5-methyl-1-[1-[(3-phenoxyphenyl)methyl]piperidin-4-yl]pyrimidine-2,4(1H,3H)-dione (pH 7.4, temperature not specified in the publication) [Mycobacterium tuberculosis]; 0.0071 mM for 1-[1-[(3,4-dichlorophenyl)methyl]piperidin-4-yl]-5-methylpyrimidine-2,4(1H,3H)-dione (pH 7.4, temperature not specified in the publication) [Mycobacterium tuberculosis]; 0.009 mM for 5-methyl-1-[1-[(quinolin-2-yl)methyl]piperidin-4-yl]pyrimidine-2,4(1H,3H)-dione (pH 7.4, temperature not specified in the publication) [Mycobacterium tuberculosis]; 0.01 mM for 5-methyl-1-[(3S)-1-[(3-phenoxyphenyl)methyl]piperidin-3-yl]pyrimidine-2,4(1H,3H)-dione (pH 7.4, temperature not specified in the publication) [Mycobacterium tuberculosis]; 0.011 mM for 5-methyl-1-[1-[2-(3-phenoxyphenyl)ethyl]piperidin-4-yl]pyrimidine-2,4(1H,3H)-dione (pH 7.4, temperature not specified in the publication) [Mycobacterium tuberculosis]; 0.017 mM for 5-methyl-1-[1-[(quinolin-3-yl)methyl]piperidin-4-yl]pyrimidine-2,4(1H,3H)-dione (pH 7.4, temperature not specified in the publication) [Mycobacterium tuberculosis]; 0.02 mM for 5-methyl-1-[1-[(naphthalen-2-yl)methyl]piperidin-4-yl]pyrimidine-2,4(1H,3H)-dione (pH 7.4, temperature not specified in the publication) [Mycobacterium tuberculosis]; 0.023 mM for 1-[1-[(1-benzofuran-2-yl)methyl]piperidin-4-yl]-5-methylpyrimidine-2,4(1H,3H)-dione (pH 7.4, temperature not specified in the publication) [Mycobacterium tuberculosis]; 0.025 mM for 5-methyl-1-[1-[(quinolin-4-yl)methyl]piperidin-4-yl]pyrimidine-2,4(1H,3H)-dione (pH 7.4, temperature not specified in the publication) [Mycobacterium tuberculosis]; 0.025 mM for 1-[1-[(isoquinolin-4-yl)methyl]piperidin-4-yl]-5-methylpyrimidine-2,4(1H,3H)-dione (pH 7.4, temperature not specified in the publication) [Mycobacterium tuberculosis]; 0.026 mM for 1-[1-[(isoquinolin-3-yl)methyl]piperidin-4-yl]-5-methylpyrimidine-2,4(1H,3H)-dione (pH 7.4, temperature not specified in the publication) [Mycobacterium tuberculosis]; 0.027 mM for 1-[1-[(isoquinolin-1-yl)methyl]piperidin-4-yl]-5-methylpyrimidine-2,4(1H,3H)-dione (pH 7.4, temperature not specified in the publication) [Mycobacterium tuberculosis]; 0.029 mM for 5-methyl-1-[1-[(4-phenoxyphenyl)methyl]piperidin-4-yl]pyrimidine-2,4(1H,3H)-dione (pH 7.4, temperature not specified in the publication) [Mycobacterium tuberculosis]; 0.03251 mM for 5-methyl-1-[1-[(4-phenoxyquinolin-2-yl)methyl]piperidin-4-yl]pyrimidine-2,4(1H,3H)-dione (pH 7.4, temperature not specified in the publication) [Mycobacterium tuberculosis]; 0.035 mM for 4-[[4-(5-methyl-2,4-dioxo-3,4-dihydropyrimidin-1(2H)-yl)piperidin-1-yl]methyl]benzonitrile (pH 7.4, temperature not specified in the publication) [Mycobacterium tuberculosis]; 0.038 mM for 5-methyl-1-[1-[(naphthalen-1-yl)methyl]piperidin-4-yl]pyrimidine-2,4(1H,3H)-dione (pH 7.4, temperature not specified in the publication) [Mycobacterium tuberculosis]; 0.04 mM for 1-[1-[(4-chlorophenyl)methyl]piperidin-4-yl]-5-methylpyrimidine-2,4(1H,3H)-dione (pH 7.4, temperature not specified in the publication) [Mycobacterium tuberculosis]; 0.049 mM for 5-methyl-1-[1-[(pyridin-4-yl)methyl]piperidin-4-yl]pyrimidine-2,4(1H,3H)-dione (pH 7.4, temperature not specified in the publication) [Mycobacterium tuberculosis]
IC50: 0.06045 mM for 1-[1-[(3,4-dichlorophenyl)methyl]piperidin-4-yl]-5-methylpyrimidine-2,4(1H,3H)-dione (pH 7.4, temperature not specified in the publication) [Mycobacterium tuberculosis]; 0.072 mM for 5-methyl-1-[1-[(3-methylphenyl)methyl]piperidin-4-yl]pyrimidine-2,4(1H,3H)-dione (pH 7.4, temperature not specified in the publication) [Mycobacterium tuberculosis]; 0.075 mM for 5-methyl-1-[1-[(pyridin-3-yl)methyl]piperidin-4-yl]pyrimidine-2,4(1H,3H)-dione (pH 7.4, temperature not specified in the publication) [Mycobacterium tuberculosis]; 0.098 mM for 5-methyl-1-[1-[(pyridin-2-yl)methyl]piperidin-4-yl]pyrimidine-2,4(1H,3H)-dione (pH 7.4, temperature not specified in the publication) [Mycobacterium tuberculosis]; 0.113 mM for 1-[1-[(4-methoxyphenyl)methyl]piperidin-4-yl]-5-methylpyrimidine-2,4(1H,3H)-dione (pH 7.4, temperature not specified in the publication) [Mycobacterium tuberculosis]; 0.114 mM for 1-[1-[(furan-2-yl)methyl]piperidin-4-yl]-5-methylpyrimidine-2,4(1H,3H)-dione (pH 7.4, temperature not specified in the publication) [Mycobacterium tuberculosis]; 0.129 mM for 5-methyl-1-[1-(2-phenylethyl)piperidin-4-yl]pyrimidine-2,4(1H,3H)-dione (pH 7.4, temperature not specified in the publication) [Mycobacterium tuberculosis]; 0.138 mM for 1-(1-benzylpiperidin-4-yl)-5-methylpyrimidine-2,4(1H,3H)-dione (pH 7.4, temperature not specified in the publication) [Mycobacterium tuberculosis]; 0.141 mM for 4-[[4-(5-methyl-2,4-dioxo-3,4-dihydropyrimidin-1(2H)-yl)piperidin-1-yl]methyl]benzoic acid (pH 7.4, temperature not specified in the publication) [Mycobacterium tuberculosis]; 0.142 mM for 5-methyl-1-(1-[[4-(1H-tetrazol-5-yl)phenyl]methyl]piperidin-4-yl)pyrimidine-2,4(1H,3H)-dione (pH 7.4, temperature not specified in the publication) [Mycobacterium tuberculosis]; 0.143 mM for 5-[[4-(5-methyl-2,4-dioxo-3,4-dihydropyrimidin-1(2H)-yl)piperidin-1-yl]methyl]pyridine-2-carboxylic acid (pH 7.4, temperature not specified in the publication) [Mycobacterium tuberculosis]; 0.168 mM for 5-methyl-1-[1-[(4-methylphenyl)methyl]piperidin-4-yl]pyrimidine-2,4(1H,3H)-dione (pH 7.4, temperature not specified in the publication) [Mycobacterium tuberculosis]; 0.235 mM for 5-methyl-1-[1-(3-phenoxybenzoyl)piperidin-4-yl]pyrimidine-2,4(1H,3H)-dione (pH 7.4, temperature not specified in the publication) [Mycobacterium tuberculosis]; 0.254 mM for 1-[1-[(furan-3-yl)methyl]piperidin-4-yl]-5-methylpyrimidine-2,4(1H,3H)-dione (pH 7.4, temperature not specified in the publication) [Mycobacterium tuberculosis]; 0.328 mM for 1-(1-[[4-(dimethylamino)phenyl]methyl]piperidin-4-yl)-5-methylpyrimidine-2,4(1H,3H)-dione (pH 7.4, temperature not specified in the publication) [Mycobacterium tuberculosis]; 0.353 mM for 5-methyl-1-[1-(4-phenoxybenzoyl)piperidin-4-yl]pyrimidine-2,4(1H,3H)-dione (pH 7.4, temperature not specified in the publication) [Mycobacterium tuberculosis]; 0.72 mM for 5-methyl-1-(2-[methyl[(3-phenoxyphenyl)methyl]amino]ethyl)pyrimidine-2,4(1H,3H)-dione (pH 7.4, temperature not specified in the publication) [Mycobacterium tuberculosis]; 0.944 mM for 5-methyl-1-[1-[(3-phenoxyphenyl)methyl]azetidin-3-yl]pyrimidine-2,4(1H,3H)-dione (pH 7.4, temperature not specified in the publication) [Mycobacterium tuberculosis]; 1.115 mM for 1-[1-(cyclohexylmethyl)piperidin-4-yl]-5-methylpyrimidine-2,4(1H,3H)-dione (pH 7.4, temperature not specified in the publication) [Mycobacterium tuberculosis]; 1.14 mM for 5-methyl-1-[1-[3-(3-phenoxyphenyl)propyl]azetidin-3-yl]pyrimidine-2,4(1H,3H)-dione (pH 7.4, temperature not specified in the publication) [Mycobacterium tuberculosis]; 1.91 mM for 5-methyl-1-[1-[2-(3-phenoxyphenyl)ethyl]azetidin-3-yl]pyrimidine-2,4(1H,3H)-dione (pH 7.4, temperature not specified in the publication) [Mycobacterium tuberculosis]
Function: drug target (the enzyme is indispensable for bacterial DNA biosynthesis and has been pursued for the development of new antibacterial agents including against Mycobacterium tuberculosis) [Mycobacterium tuberculosis]; physiological function (the enzyme is indispensable for bacterial DNA biosynthesis) [Mycobacterium tuberculosis]
Crystal structure: sitting-drop vapor-diffusion method at 20°C [Mycobacterium tuberculosis]
Cloning: expression in Escherichia coli [Mycobacterium tuberculosis]

Najera-Martinez, M.; Pedroza-Garcia, J.; Suzuri-Hernandez, L.; Mazubert, C.; Drouin-Wahbi, J.; Vazquez-Ramos, J.; Raynaud, C.; Plasencia, J. Maize thymidine kinase activity is present throughout plant development and its heterologous expression confers tolerance to an organellar DNA-damaging agent (2020), Plants (Basel), 9, 1-14 .
Organisms: Zea mays
Natural substrates and products: ATP + dTMP -> ADP + dTDP
Function: malfunction (Zea mays has a single TK1 (ZmTK1) gene and mutant plants are albino and display reduced genome copy number in chloroplasts)
Localisation: chloroplast (translocation to chloroplasts depends on a 72-amino-acid N-signal); mitochondrion
Source tissue: coleoptile (from 5-day seedlings, moderate expression); embryo (moderate expression); leaf (moderate expression); pollen (low expression); radicle (from 2-day seedlings, moderate expression); seedling (10-day-old seedlings, moderate expression); stem (from 20-day-old plants, high expression)

Kandeel, M.; Kitade, Y.; Al-Taher, A.; Al-Nazawi, M. The structural basis of unique substrate recognition by Plasmodium thymidylate kinase Molecular dynamics simulation and inhibitory studies (2019), PLoS ONE, 14, e0212065 .
Organisms: Plasmodium falciparum
Function: drug target (molecular dynamics simulation and inhibitory studies show that the enzyme has structural features which suggest using it as a target to develop new anti-plasmodial drugs)

Enzyme: EC 2.7.4.9: dTMP kinase.
Chen 2020, Names used: thymidylate kinase
Biswas 2017, Protein: tmk (Q970Q8) [Sulfurisphaera tokodaii, Sulfurisphaera tokodaii DSM 16993]
Biswas 2017, Names used: thymidylate kinase [Sulfurisphaera tokodaii]; TMK [Sulfurisphaera tokodaii]
Song 2018, Protein: tmk (A5U7S1), tmk (P9WKE1) [Mycobacterium tuberculosis]; tmk (P9WKE1) [Mycobacterium tuberculosis H37Rv]
Song 2018, Names used: thymidylate kinase [Mycobacterium tuberculosis]; TMPK [Mycobacterium tuberculosis]
Najera-Martinez 2020, Protein: tk1 (B0R217)
Najera-Martinez 2020, Names used: thymidine kinase; TK1
Kandeel 2019, Protein: TMK (Q8I4S1)
Kandeel 2019, Names used: PfTMK; thymidylate kinase